deoxyhumulone (cpd24710) in ModelSEED biochemistry

formula C21H30O4, charge 0, mass 346.0; SMILES CC(C)=CCc1c(O)c(CC=C(C)C)c(O)c(C(=O)CC(C)C)c1O; InChIKey NQYBQBZOHCACCR-UHFFFAOYSA-N

Synonyms: 3,5-Bis(3-methyl-2-butenyl)phlorisovalerophenone; 3,5-diprenylphlorisovalerophenone; 4-Deoxy-humulone; 4-Deoxyhumulone; diprenylphlorisovalerophenone

MetaCyc CPD-7105; ChEBI 134345

Formed in:
- DMAPP + 4-prenylphlorisovalerophenone => PPi + deoxyhumulone (rxn24457, EC 2.5.1.-, 2.5.1.137)
Consumed in:
- O2 + H+ + deoxyhumulone => H2O + Humulone (rxn24455)
- DMAPP + Geranyldiphosphate + deoxyhumulone <=> 2 PPi + H+ + adhyperforin (rxn43908)
- DMAPP + deoxyhumulone => PPi + H+ + Lupulone (rxn47136)
- O2 + deoxyhumulone + Donor-H2 <=> H2O + Humulone + Acceptor (rxn47263)